A lipid-related gene of Danio rerio (LIPID MAPS Proteome Database).

Similarity: Belongs to the nuclear hormone receptor family.
Similarity: Contains nuclear receptor DNA-binding domain.
GO function: ligand-activated sequence-specific DNA binding RNA polymerase II transcription factor activity (IEA); sequence-specific DNA binding (IEA); steroid hormone receptor activity (IEA); zinc ion binding (IEA)
GO component: nucleus (IEA)
Domains: Nuclear hormone receptor, ligand-binding; Nuclear hormone receptor, ligand-binding, core; Steroid hormone receptor; Transcription factor COUP; Zinc finger, NHR/GATA-type; Zinc finger, nuclear hormone receptor-type

Together, these records describe nr2f6a, nuclear receptor subfamily 2, group F, member 6a (Danio rerio).